Impaired ovulation leads to Increased plasma estradiol to progesterone ratio (estrogen dominance/unopposed estrogen)
Key event relationship 3470, AOP-Wiki
Upstream event: Impaired ovulation
Downstream event: Increased plasma estradiol to progesterone ratio (estrogen dominance/unopposed estrogen)

Taxa (evidence): Vertebrates
Life stages: Adult, reproductively mature
Sex: Female

Part of:
- Decreased, GnRH pulsatility/release leading to estradiol availability, increased via impaired ovulation (AOP 566)

Description:
The LH surge induces different pathways and provokes ovulation that leads to an overall higher level of progesterone (P4) compared to estradiol (E2). The cycle in rodents is divided into four phases: metestrous, proestrous, estrous, diestrous. During the estrous phase, a peak of estrogen is reached prior to ovulation. Once ovulation occurs, through the complex reactions downstream of the LH surge, progesterone increases and activates the progesterone receptor (PGR) and its downstream targets. This level of progesterone is needed for corpus luteum formation. At this stage, there is a higher concentration of progesterone compared to estradiol which is essential for the correct continuation of the female cycle (Andersson et al., 2013; Duffy et al., 2019; Mittelman-Smith et al., 2017).
In instances where ovulation may be disturbed, the rest of the cycle may be affected as well as the steroidogenic profile. In most cases, if ovulation is blocked or delayed, the ratio of progesterone/estradiol (P4/E2) remains low due to lack of progesterone increase that is initiated after ovulation. As a result, ovarian and circulating steroid hormone levels remain in the “pre-ovulatory” state, i.e., high estradiol, and low progesterone. In addition, with ovulation disruption, formation of corpus lutea is delayed or inhibited. This overall disrupts the cycle and can lead to persistent estrous. Persistent estrous is characterized by the lack of corpus lutea formation, and observation of cysts and antral follicles. Morphologically, it is demonstrated by persistent vaginal cornification (PVC). It is considered persistent if at least two cycles were perturbed with the appearance of PVC (Finch, 2014; Stewart et al., 2022).
The apparition of PVC in mice and rats occurs spontaneously with age as ovulation ceased. In ageing mice, levels of progesterone are low while estrogen remains in a high-level state. This leads to a higher estradiol/progesterone ratio which also results in an abnormal estrous cycle with persistent estrous observed (Finch, 2014; Lu et al.,1979; Nelson et al., 1981; Westwood, 2008).

Biological plausibility:
LH action via LHCGRs initiates or enhances granulosa cell expression of CYP11A1 and HSD3B1 (Fig. 13). Granulosa cells express only low levels of CYP17A1, so conversion of progesterone to androgens and estrogens is severely limited. This pattern of expression and activity of enzymes results in synthesis of progesterone as the major steroid hormone after the LH surge in primates. Changes in enzyme expression and activity effectively shift the balance of steroid hormone synthesis from primarily estrogens before the LH surge to primarily progesterone after the LH surge (Duffy et al., 2019).
Figure 13. Granulosa and theca cells cooperate to produce steroid hormones. Before the LH surge (i) theca cells produce predominantly androgens in response to LH (ii) androgens diffuse to granulosa cells, and (iii) granulosa cells convert androgens to estrogens in response to FSH. After the LH surge, (i) decreased CYP17A1 expression increases progesterone synthesis and decreases androgen synthesis in theca cells, and (ii) increased HSD3B1 increases progesterone synthesis and declining CYP19A1 decreases estrogen synthesis by granulosa cells. The LH surge also increases HSD11B1 and decreases HSD11B2 in granulosa cells to increase synthesis of cortisol from circulating cortisone. Enzymes shown in green increase after the LH surge. Enzymes shown in red decrease after the LH surge. (Duffy et al., 2019).

Empirical evidence:
A clear example of persistent estrous is the phenotype observed in ageing mice or rats. At older ages, these rodents have less ovulation and irregular cycles that are characterized by longer periods of estrous (persistent estrous) (Mills et al., 2002; Nelson et al., 1981). This can also be observed in women of older reproductive ages. The menstrual blood loss was analyzed in women going through the transition into menopause. In these women with irregular cycles, abnormally high levels of estradiol were measured. This is an example of a link between anovulation and estradiol levels in women of pre-menopausal age (Hale et al., 2010).
When LH surge is disturbed in both types of mouse KOs (LHβ or LHCGR KOs) as well as women with LH related mutations, serum levels of both estrogen and progesterone tend to decrease compared to the usual levels expected. According to the measurements displayed in the paper, the ratio of estradiol to progesterone does not increase in the KO mice. This may be because LHβ or its receptor, LHCGR, in these models is never present. It could influence the overall feedback loops necessary and observed in normal estrous cycles leading mainly to a decrease in most steroid hormones. However, overexpression of LHβ also affects ovulation and the estrous cycle. Risma et al., created a transgenic mouse that overexpresses LHβ due to a longer half-life (these mice express a bovine LHβ tagged with a carboxyl terminal peptide of hCG). These mice can have rare ovulations or no ovulation and have morphological issues such as cysts and bigger ovaries. They also were found to have higher levels of estrogen and testosterone compared to their WT counterparts. Progesterone levels were also higher throughout the estrous cycle in comparison to control mice in the Risma et al., 1995 study. However, calculating the ratio isn’t feasible with the data they provided. Their second publication does not include any progesterone measurements. Therefore, it is difficult to say if the ratio of E2/P4 increases in these mutants, but what does seem clear is that the levels of estradiol and progesterone increase in contrast to the LH or LHCGR KOs (Risma et al., 1995, 1997). Another study shows a similar phenotype. Gain of function of LHCGR in mice leads to anovulation and irregular estrous cyclicity with longer periods in estrous phase. However, both estradiol and progesterone increase in levels. According to the data of this study, the ratio of E2/P4 does increase from weeks 2 to 6 but decreases at weeks 12 and 24 (Hai et al., 2015).
The role of another essential hormone, GnRH, was investigated using a conditional knockout model of GnRH (GnrhrE90K). The females with no GnRH presented persistent estrous. This was due to the lack of LH surge resulting in anovulation and continuous estradiol synthesis compared to progesterone. Without the LH peak and inhibition of ovulation, corpus luteum is lacking which explains the low levels of progesterone observed. These females were infertile and had issues with the development of uterine glands (Stewart et al., 2022). Without GnRH, there is no LH surge, and estrogen levels are not negatively regulated staying at the high level it reaches prior to the LH peak. Therefore, with lacking LH surge, progesterone levels do not increase giving an advantage to estradiol in the E2/P4 ratio.
Another transgenic mouse also exhibited a similar phenotype. This study used mice that overexpress human nerve growth factor (hNGF) in theca cells. NGF was measured in PCOS (polycystic ovary syndrome) patients, and their levels are increased compared to control patients. To test the effect of this increase, the authors overexpressed NGF in mice and observed its consequence. The mice spent more time in estrous compared to the control mice, with lower levels of progesterone after PMSG stimulation and a significant increase of estradiol. The mice overexpressing NGF had significantly lower progesterone levels after injection of the smallest dose of hCG (1 IU) compared to control mice. After determining the ratio from graphs in this study, the ratio of E2/P4 increases after PMSG injection. They had less pups and more time interval between litters pointing at issues with ovulation and fertility (Dissen et al., 2009).
Data on rat models for PCOS show that disruption of ovulation leads to persistent estrous. These models are created with the use of different parameters that may stress the rats, such as continuous illumination, or stressors like RU486. Although the goal of PCOS models do not include all the necessary phenotypes observed in humans, many of them do show issues with ovulation leading to less corpus lutea, therefore less progesterone synthesis, a dominance of estradiol resulting in persistent estrous (Prata Lima et al., 2004; Priyadarshani, 2009; Ryu et al., 2019; Sánchez-Criado et al., 1992, 1993; Takeo, 1984).
Stressors:
Two studies have shown the adverse effect of GnRH antagonists on ovulation and the estrous cycle. One of them exposed SD rats to Cetrorelix for 30 days. At sacrifice, the rats had no corpus lutea showing disruption in ovulation. In addition, the rats were in persistent estrous from day 6 to 20, with a decrease of progesterone from day 4, and a temporary decrease of estradiol (30%) on day 4 but returns to control levels. This indicates that for these rats, exposure to certrorelix leads to an increase in E2/P4 ratio (Horvath et al., 2004).
Atrazine exposure studies do not persistently check for possible estrous cycle abnormalities. However, a few have shown that with atrazine gavage, there can be persistent estrous depending on the dosage and period of treatment as well as the type of animal model used. Atrazine was used at different doses and changes in ovulation and the estrous cycle were recorded at 3 and 9 months. With both 70 and 400 rpm, a reduction of corpus lutea was measured. According to the values provided, the ratio of E2/P4 was also increased with atrazine exposure at both doses (Wetzel et al., 1994). Another study shows that atrazine exposure does affect estrous cyclicity. They show a correlation between high doses (200mg/kg) and persistent estrous. Adding atrazine to the diet (400ppm) for 6 months also increase % of rats with persistent estrous. However, they did not investigate rates of ovulation (Eldridgea et al., 1999). According to Foradori et al., administration of atrazine through high doses bolus (≥50mg/kg) and not in the diet leads to diminished ovulation and disrupted estrous cycle. (Foradori et al., 2014).
TCDD as a stressor also displays a correlation between deficiencies in ovulation with a higher E2/P4 ratio and therefore persistent estrous. Treatment of TCDD in SD rats leads to a decrease in ovulation rates as well as a peak of estradiol that persists compared to controls. (Gao et al., 1999; X. L. Li et al., 1995; Ushinohama et al., 2001)
A study focusing on PFOS exposed mice to PFOS (10mg/kg) for one week and observed a few effects on the reproductive cycle. The exposure led to a prolonged diestrous and a decrease of progesterone. According to the tables provided Wang et al., 2018, there is a slight increase of the E2/P4 ratio after one week (values: 4.2 control, 5.7 PFOS), but almost no difference after day 14 (values: 4.7 control, 4.8 PFOS) (Wang et al., 2018).
Several studies have found other stressors that also disrupt ovulation resulting in persistent estrous. Exposure to 17α-ethynylestradiol (EE) neonatally on rats has clear adverse effects on the pups. As they reach reproductive maturity, anovulation is observed, with a decrease in progesterone, an increase of estrogen, and therefore persistent estrous (Sawaki, 2003; Shiorta et al., 2012; Takahashi et al., 2013). Another stressor studied is the environmental pollutant p-tert-octylphenol (OP). Its exposure on both adult and neonatal female rats leads to lack of ovulation and disrupted estrous cycle with persistent estrogen (Blake and Ashiru, 1997; Katsuda et al., 2000; Willoughby et al. 2005). Prepubertal and neonatal exposure of zearalenone, a mycotoxin, was also found to induce anovulation as well as persistent estrous in SD rats (Kumagai and Shimizu, 1982; Nikaido et al., 2003).
Neonatal exposure of SD rats to insecticides such as Kepone and DDT also led to anovulation and persistent estrous (Gellert, 1978; Heinrichs et al., 1971). Phenobarbital also has this same effect on SD rats through the blocking of the LH surge, leading to anovulation and persistent estrous due to hypothyroidism (Y. Li et al., 2011). Other stressors used in different studies, such as octamethylcyclotetrasiloxane (D4), coumestrol, and danazol, also induces anovulation or delayed ovulation and an increase in estradiol/progesterone ratio and persistent estrous showing the link between these two factors (Dekant et al., 2017; Kouki et al., 2005; Raj et al., 1981).
Dose and temporal concordance
See Annex B.3.

Uncertainties and inconsistencies:
Regarding the data of atrazine as a stressor, there is one caveat that must be taken into consideration. Atrazine is known to be an aromatase inducer. Therefore, its role in upregulating the E2/P4 ratio doesn’t necessarily pass through the disruption of ovulation. This must be taken into account when observing its effect as a stressor (Gammon et al., 2005).
In the knockout strains of LHβ or its receptor LHCGR, both estradiol and progesterone are decreased in the serum or ovary. In these knockouts, the ratio of estradiol to progesterone doesn’t have any clear increase. The mutations in LH or its receptor found in women also provoke an overall reduction of both estradiol and progesterone serum levels. Although it has been proven that the LH surge is essential for ovulation and subsequent higher progesterone synthesis leading to correct estrous cycle, a direct link between a delayed or perturbed LH surge and persistent estrous is difficult to demonstrate. Another factor should also be taken into account when analysing these studies and their data: the reproductive cycle can differ between rodents and in comparison, to humans. This is summarized in the table below. It shows the differences between SD rats, F-344 rats and women when it comes to the parameters of reproductive senescence, showing an important variation of LH surge capability, cycle patterns and estrogen/progesterone ratios (Chapin, 1996, see also Table 4). This would suggest that responses to stressors or mutations could vary according to species and background strains.
Table 4. Comparison of Reproductive Senescence in Female Rodent Strains and Human (Chapin, 1996)

References:
Andersson H, Rehm S, Stanislaus D and Wood CE, 2013. Scientific and Regulatory Policy Committee (SRPC) Paper:Assessment of Circulating Hormones in Nonclinical Toxicity Studies III. Female Reproductive Hormones. Toxicologic Pathology, 41:921-934. doi: 10.1177/0192623312466959
Blake CA and Ashiru OA, 1997. Disruption of rat estrous cyclicity by the environmental estrogen 4-tert-octylphenol. Proc Soc Exp Biol Med, 216:446-451. doi: 10.3181/00379727-216-44195
Chapin RE, Stevens JT, Hughes CL, Kelce WR, Hess RA and Daston GP, 1996. Endocrine modulation of reproduction. Fundam Appl Toxicol, 29:1-17. doi: 10.1006/faat.1996.0001
Dekant W, Scialli AR, Plotzke K and Klaunig JE, 2017. Biological relevance of effects following chronic administration of octamethylcyclotetrasiloxane (D4) in Fischer 344 rats. Toxicol Lett, 279 Suppl 1:42-53. doi: 10.1016/j.toxlet.2017.01.010
Dissen GA, Garcia-Rudaz C, Paredes A, Mayer C, Mayerhofer A and Ojeda SR, 2009. Excessive ovarian production of nerve growth factor facilitates development of cystic ovarian morphology in mice and is a feature of polycystic ovarian syndrome in humans. Endocrinology, 150:2906-2914. doi: 10.1210/en.2008-1575
Duffy DM, Ko C, Jo M, Brannstrom M and Curry TE, 2019. Ovulation: Parallels With Inflammatory Processes. Endocr Rev, 40:369-416. doi: 10.1210/er.2018-00075
Eldridge JC, Wetzel LT and Tyrey L, 1999. Estrous cycle patterns of Sprague-Dawley rats during acute and chronic atrazine administration. Reprod Toxicol, 13:491-499. doi: 10.1016/s0890-6238(99)00056-8
Finch CE, 2014. The menopause and aging, a comparative perspective. J Steroid Biochem Mol Biol, 142:132-141. doi: 10.1016/j.jsbmb.2013.03.010
Foradori CD, Sawhney Coder P, Tisdel M, Yi KD, Simpkins JW, Handa RJ and Breckenridge CB, 2014. The effect of atrazine administered by gavage or in diet on the LH surge and reproductive performance in intact female Sprague-Dawley and Long Evans rats. Birth Defects Res B Dev Reprod Toxicol, 101:262-275. doi: 10.1002/bdrb.21109
Gammon DW, Aldous CN, Carr WC, Jr., Sanborn JR and Pfeifer KF, 2005. A risk assessment of atrazine use in California: human health and ecological aspects. Pest Manag Sci, 61:331-355. doi: 10.1002/ps.1000
Gao X, Son D-S, Terranova PF and Rozman KK, 1999. Toxic Equivalency Factors of Polychlorinated Dibenzo-p-dioxins in an Ovulation Model: Validation of the Toxic Equivalency Concept for One Aspect of Endocrine Disruption. Toxicology and Applied Pharmacology, 157:107-116. doi: https://doi.org/10.1006/taap.1999.8649
Gellert RJ, 1978. Kepone, mirex, dieldrin, and aldrin: Estrogenic activity and the induction of persistent vaginal estrus and anovulation in rats following neonatal treatment. Environmental Research, 16:131-138. doi: https://doi.org/10.1016/0013-9351(78)90150-0
Hai L, McGee SR, Rabideau AC, Paquet M and Narayan P, 2015. Infertility in Female Mice with a Gain-of-Function Mutation in the Luteinizing Hormone Receptor Is Due to Irregular Estrous Cyclicity, Anovulation, Hormonal Alterations, and Polycystic Ovaries. Biol Reprod, 93:16. doi: 10.1095/biolreprod.115.129072
Hale GE, Manconi F, Luscombe G and Fraser IS, 2010. Quantitative measurements of menstrual blood loss in ovulatory and anovulatory cycles in middle- and late-reproductive age and the menopausal transition. Obstet Gynecol, 115:249-256. doi: 10.1097/AOG.0b013e3181ca4b3a
Heinrichs WL, Gellert RJ, Bakke JL and Lawrence NL, 1971. DDT administered to neonatal rats induces persistent estrus syndrome. Science, 173:642-643. doi: 10.1126/science.173.3997.642
Horvath JE, Toller GL, Schally AV, Bajo AM and Groot K, 2004. Effect of long-term treatment with low doses of the LHRH antagonist Cetrorelix on pituitary receptors for LHRH and gonadal axis in male and female rats. Proc Natl Acad Sci U S A, 101:4996-5001. doi: 10.1073/pnas.0400605101
Katsuda S-i, Yoshida M, Watanabe G, Taya K and Maekawa A, 2000. Irreversible Effects of Neonatal Exposure to p-tert-Octylphenol on the Reproductive Tract in Female Rats. Toxicology and Applied Pharmacology, 165:217-226. doi: https://doi.org/10.1006/taap.2000.8940
Kouki T, Okamoto M, Wada S, Kishitake M and Yamanouchi K, 2005. Suppressive effect of neonatal treatment with a phytoestrogen, coumestrol, on lordosis and estrous cycle in female rats. Brain Res Bull, 64:449-454. doi: 10.1016/j.brainresbull.2004.10.002
Kumagai S and Shimizu T, 1982. Neonatal exposure to zearalenone causes persistent anovulatory estrus in the rat. Archives of toxicology, 50:279-286. doi: 10.1007/bf00310860
Li X, Johnson DC and Rozman KK, 1995. Reproductive effects of 2,3,7,8-tetrachlorodibenzo-p-dioxin (TCDD) in female rats: ovulation, hormonal regulation, and possible mechanism(s). Toxicol Appl Pharmacol, 133:321-327. doi: 10.1006/taap.1995.1157
Li Y, Kumazawa T, Ishiguro T, Kawakami Y, Nishitani H, Tagawa Y and Matsumoto Y, 2011. Hypothyroidism caused by phenobarbital affects patterns of estrous cyclicity in rats. Congenit Anom (Kyoto), 51:55-61. doi: 10.1111/j.1741-4520.2011.00314.x
Lu KH, Hopper BR, Vargo TM and Yen SS, 1979. Chronological changes in sex steroid, gonadotropin and prolactin secretions in aging female rats displaying different reproductive states. Biol Reprod, 21:193-203. doi: 10.1095/biolreprod21.1.193
Mills RH, Romeo HE, Lu JK and Micevych PE, 2002. Site-specific decrease of progesterone receptor mRNA expression in the hypothalamus of middle-aged persistently estrus rats. Brain Res, 955:200-206. doi: 10.1016/s0006-8993(02)03440-6
Mittelman-Smith MA, Rudolph LM, Mohr MA and Micevych PE, 2017. Rodent Models of Non-classical Progesterone Action Regulating Ovulation. Front Endocrinol (Lausanne), 8:165. doi: 10.3389/fendo.2017.00165
Nelson JF, Felicio LS, Osterburg HH and Finch CE, 1981. Altered profiles of estradiol and progesterone associated with prolonged estrous cycles and persistent vaginal cornification in aging C57BL/6J mice. Biol Reprod, 24:784-794. doi: 10.1095/biolreprod24.4.784
Nikaido Y, Yoshizawa K, Pei R-J, Yuri T, Danbara N, Hatano T and Tsubura A, 2003. Prepubertal Zearalenone Exposure Suppresses N-Methyl-N-nitrosourea-Induced Mammary Tumorigenesis but Causes Severe Endocrine Disruption in Female Sprague-Dawley Rats. Nutrition and Cancer, 47:164-170. doi: 10.1207/s15327914nc4702_9
Prata Lima MF, Baracat EC and Simões MJ, 2004. Effects of melatonin on the ovarian response to pinealectomy or continuous light in female rats: similarity with polycystic ovary syndrome. Braz J Med Biol Res, 37:987-995. doi: 10.1590/s0100-879x2004000700007
Priyadarshani A, 2009. Relevance of an opioid, noscapine in reducing cystogeneses in rat experimental model of polycystic ovary syndrome. J Endocrinol Invest, 32:837-843. doi: 10.1007/bf03345755
Raj SG, Raj MH, Talbert LM and Dy RC, 1981. Structural and functional regression of polycystic ovaries by danazol. Fertil Steril, 36:392-395
Risma KA, Clay CM, Nett TM, Wagner T, Yun J and Nilson JH, 1995. Targeted overexpression of luteinizing hormone in transgenic mice leads to infertility, polycystic ovaries, and ovarian tumors. Proc Natl Acad Sci U S A, 92:1322-1326. doi: 10.1073/pnas.92.5.1322
Risma KA, Hirshfield AN and Nilson JH, 1997. Elevated luteinizing hormone in prepubertal transgenic mice causes hyperandrogenemia, precocious puberty, and substantial ovarian pathology. Endocrinology, 138:3540-3547. doi: 10.1210/endo.138.8.5313
Ryu Y, Kim SW, Kim YY and Ku SY, 2019. Animal Models for Human Polycystic Ovary Syndrome (PCOS) Focused on the Use of Indirect Hormonal Perturbations: A Review of the Literature. Int J Mol Sci, 20. doi: 10.3390/ijms20112720
Stewart CA, Stewart MD, Wang Y, Mullen RD, Kircher BK, Liang R, Liu Y and Behringer RR, 2022. Chronic Estrus Disrupts Uterine Gland Development and Homeostasis. Endocrinology, 163. doi: 10.1210/endocr/bqac011
Ushinohama K, Son D, Roby KF, Rozman KK and Terranova PF, 2001. Impaired ovulation by 2,3,7,8 tetrachlorodibenzo-p-dioxin (TCDD) in immature rats treated with equine chorionic gonadotropin. Reproductive toxicology (Elmsford, N.Y.), 15:275-280. doi: 10.1016/s0890-6238(01)00128-9
Wang X, Bai Y, Tang C, Cao X, Chang F and Chen L, 2018. Impact of Perfluorooctane Sulfonate on Reproductive Ability of Female Mice through Suppression of Estrogen Receptor α-Activated Kisspeptin Neurons. Toxicological Sciences, 165:475-486. doi: 10.1093/toxsci/kfy167
Westwood FR, 2008. The female rat reproductive cycle: a practical histological guide to staging. Toxicol Pathol, 36:375-384. doi: 10.1177/0192623308315665
Wetzel LT, Luempert LG, 3rd, Breckenridge CB, Tisdel MO, Stevens JT, Thakur AK, Extrom PJ and Eldridge JC, 1994. Chronic effects of atrazine on estrus and mammary tumor formation in female Sprague-Dawley and Fischer 344 rats. J Toxicol Environ Health, 43:169-182. doi: 10.1080/15287399409531913